# gpcr activity modifying
Organism: Homo sapiens
Source: HGNC, functional category of intercellular communication
Parent category: receptor

Members (3):
1. RAMP1, RAMP2, RAMP3